VEGFE
Type: peptide

Targets:
fms related receptor tyrosine kinase 4 [FLT4] (non-selective; human)
kinase insert domain receptor [KDR] (non-selective; human)